Organism: Staphylococcus carnosus subsp. carnosus TM300
Source: RegPrecise 3
Regulator type: RNA regulatory element
Size: 3 genes in 1 operons
Method: comparative genomics reconstruction; positions are relative to the first gene's start codon

Regulated operons:
- infC-rpmI-rplT. Element: ACGAACCAAGTAGAA... at -163 (score 74). Genes: infC (Sca_1286): Translation initiation factor 3; rpmI (Sca_1285): LSU ribosomal protein L35p; rplT (Sca_1284): LSU ribosomal protein L20p.

Regulon: L20_leader regulon
Biological process: Ribosome biogenesis
Regulator family: RF00558
Regulog: L20_leader - Staphylococcaceae
